Pathway figure: CRISPR/Cas9 Mediated Disruption of the Swedish APP Allele as a Therapeutic Approach for Early-Onset Alzheimer’s Disease
Paper: CRISPR/Cas9 Mediated Disruption of the Swedish APP Allele as a Therapeutic Approach for Early-Onset Alzheimer’s Disease. Bence György, et al. Mol Ther Nucleic Acids. 2018 Jun 1;11:429-440. PMC5992788, F1
Text mining of the figure suggests these Homo sapiens genes: APP, PAM, GATC

Caption: CRISPR Targeting of Swedish KM670/671NL APP and Its Effect on Aβ Generation(A) The Swedish KM670/671NL APP (APPswe) double-base change (yellow), causing familial Alzheimer’s disease (AD), is located near a potential Streptococcus pyogenes Cas9 PAM (NGG) site (purple). The mutation and gRNA target site is upstream of the β-secretase site. (B) In the amyloidogenic pathway, amyloid-β (Aβ) is produced via sequential cleavages of the amyloid precursor protein (APP) by β- and γ-secretases. No Aβ is generated upon α-secretase APP cleavage in the non-amyloidogenic pathway. The APPswe mutation is a better β-secretase substrate than the corresponding wild-type site, and individuals with this mutation develop AD as a consequence of elevated Aβ levels. (C) Three different gRNAs targeting the KM670/671NL site (SW1, SW2, and SW3) and one gRNA recognizing the wild-type sequence (WT) were evaluated. The PAM site is depicted in purple.
